MIRLET7A1: innate immunity interactions
Curated in InnateDB. Organism: Homo sapiens.

- NKIRAS2 interacts with MIRLET7A1 (transcriptional regulation; MIRLET7A1 rna, NKIRAS2 rna). enzymatic study, macrophage, ascites, PMID 20351193